6,7,4'-trihydroxyisoflavone biosynthesis (MetaCyc pathway; reactions matched in BKMS-react)

-  (EC 1.14.14): (2S)-liquiritigenin + reduced [NADPH-hemoprotein reductase] + dioxygen = (2S)-6,7,4'-trihydroxyflavanone + oxidized [NADPH-hemoprotein reductase] + H2O
   note: natural substrates, generic, protein
   ids: MetaCyc RXN-7654
-  (EC 1.14.14): (2S)-6,7,4'-trihydroxyflavanone + reduced [NADPH-hemoprotein reductase] + dioxygen = 2,6,7,4'-tetrahydroxyisoflavanone + oxidized [NADPH-hemoprotein reductase] + H2O
   note: natural substrates, generic, protein
   ids: MetaCyc RXN-7655
-  (EC 4.2.1): 2,6,7,4'-tetrahydroxyisoflavanone = 6,7,4'-trihydroxyisoflavone + H2O
   note: natural substrates
   ids: MetaCyc RXN-7656
Gene names in square brackets are Swiss-Prot proteins with that EC number.